DNA-dependent protein kinase catalytic subunit (PRKDC, UniProt P78527)

Organism: Homo sapiens
EC: 2.7.11.1

Regulation
Caspase-3 activates (+) DNA-dependent protein kinase catalytic subunit

Function
Serine/threonine-protein kinase that acts as a molecular sensor for DNA damage. Involved in DNA nonhomologous end joining (NHEJ) required for double-strand break (DSB) repair and V(D)J recombination. Must be bound to DNA to express its catalytic properties. Promotes processing of hairpin DNA structures in V(D)J recombination by activation of the hairpin endonuclease artemis (DCLRE1C). The assembly of the DNA-PK complex at DNA ends is also required for the NHEJ ligation step. Required to protect and align broken ends of DNA. May also act as a scaffold protein to aid the localization of DNA repair proteins to the site of damage. Found at the ends of chromosomes, suggesting a further role in the maintenance of telomeric stability and the prevention of chromosomal end fusion. Also involved in modulation of transcription. Recognizes the substrate consensus sequence [ST]-Q. Phosphorylates 'Ser-139' of histone variant H2AX/H2AFX, thereby regulating DNA damage response mechanism. Phosphorylates DCLRE1C, c-Abl/ABL1, histone H1, HSPCA, c-jun/JUN, p53/TP53, PARP1, POU2F1, DHX9, SRF, XRCC1, XRCC1, XRCC4, XRCC5, XRCC6, WRN, MYC and RFA2. Can phosphorylate C1D not only in the presence of linear DNA but also in the presence of supercoiled DNA. Ability to phosphorylate TP53/p53 in the presence of supercoiled DNA is dependent on C1D